GARP family transcription factor, LUX subfamily
KEGG ortholog K28173
Symbol: LUX

Functional classification
* KEGG Orthology (KO) > Brite Hierarchies > Protein families: genetic information processing > Transcription factors
* Transcription factors > Eukaryotic type > Helix-turn-helix > Tryptophan clusters Myb, Myb-like factors

Genes in model organisms
* Arabidopsis thaliana (thale cress): MYBC1, AT3G10760, PCL1, AT5G05090, BOA
* Oryza sativa japonica (Japanese rice): OsJ_04927, 4327512, 4338783

References
* Hazen SP et al. LUX ARRHYTHMO encodes a Myb domain protein essential for circadian rhythms. Proc Natl Acad Sci U S A 102:10387-92 (2005) PMID:16006522
* Ohama N and Yanagisawa S. Role of GARP family transcription factors in the regulatory network for nitrogen and phosphorus acquisition. J Plant Res 137:331-341 (2024) PMID:38190030
